NEFL: innate immunity interactions
Curated in InnateDB. Organism: Homo sapiens.

- NEFL interacts with APP (physical association). coimmunoprecipitation, brain, PMID 16049941; proximity ligation assay, PMID 25241761
- NEFL interacts with TSC1 (physical association). coimmunoprecipitation, fibroblast, kidney, PMID 12226091
- NEFL interacts with TSC1 (physical association). two hybrid, PMID 12226091; pull down, epithelial cell, cervical cancer cell line, PMID 12226091; affinity chromatography technology, PMID 12226091
- NEFL interacts with TSC2 (physical association). pull down, epithelial cell, cervical cancer cell line, PMID 12226091